superoxide dismutase (Cu-Zn) (Superoxide dismutase [Cu-Zn], sodC, UniProt P0AGD1)

Organism: Escherichia coli K-12
EC: 1.15.1.1

Function
Involved in superoxide metabolic process. Destroys radicals which are normally produced within the cells and which are toxic to biological systems.

Reactions catalysed
2 Superoxide + 2 Hydrogen Ion => Hydrogen peroxide + Oxygen